OptFlux repository model iRR1083: Histidine Metabolism
Organism: Salmonella enterica subsp. enterica serovar Typhimurium str. LT2
12 reactions and 11 genes.

- ATP + alpha D Ribose 5 phosphate <-> AMP + H + 5 Phospho alpha D ribose 1 diphosphate in the cytosol. phosphoribosylpyrophosphate synthetase (EC 2.7.6.1), encoded by prsA.
- ATP + 5 Phospho alpha D ribose 1 diphosphate -> Diphosphate + 1 5 Phosphoribosyl ATP in the cytosol. ATP phosphoribosyltransferase (EC 2.4.2.17), encoded by hisG.
- H2O + 1 5 Phosphoribosyl ATP -> H + Diphosphate + 1 5 Phosphoribosyl AMP in the cytosol. phosphoribosyl ATP pyrophosphatase (EC 3.6.1.31), encoded by hisI.
- H + H2O + 1 5 Phosphoribosyl AMP -> 1 5 Phosphoribosyl 5 5 phosphoribosylamino methylideneaminoimidazole 4 carboxamide in the cytosol. phosphoribosyl AMP cyclohydrolase (EC 3.5.4.19), encoded by hisI.
- 1 5 Phosphoribosyl 5 5 phosphoribosylamino methylideneaminoimidazole 4 carboxamide -> 5 5 phospho 1 deoxyribulos 1 ylamino methylideneamino 1 5 phosphoribosyl imidazole 4 carboxamide in the cytosol. 1 5 phosphoribosyl 5 5 phosphoribosylamino methylideneamino imidazole 4 carboxamide isomerase irreversible (EC 5.3.1.16), encoded by hisA.
- L Glutamine + 5 5 phospho 1 deoxyribulos 1 ylamino methylideneamino 1 5 phosphoribosyl imidazole 4 carboxamide -> 5 Amino 1 5 Phospho D ribosyl imidazole 4 carboxamide + D erythro 1 Imidazol 4 yl glycerol 3 phosphate + L Glutamate + 2 H in the cytosol. Imidazole glycerol 3 phosphate synthase (EC 2.4.2.-, 4.1.3.-, 4.3.2.), encoded by hisH and hisF.
- D erythro 1 Imidazol 4 yl glycerol 3 phosphate + H -> H2O + 3 Imidazol 4 yl 2 oxopropyl phosphate in the cytosol. imidazoleglycerol phosphate dehydratase (EC 4.2.1.19), encoded by hisB.
- L Glutamate + 3 Imidazol 4 yl 2 oxopropyl phosphate -> 2 Oxoglutarate + H + L Histidinol phosphate in the cytosol. histidinol phosphate transaminase (EC 2.6.1.9), encoded by hisC.
- H2O + L Histidinol phosphate -> L Histidinol + Phosphate in the cytosol. histidinol phosphatase (EC 3.1.3.15), encoded by hisB.
- H2O + L Histidinol + 2 Nicotinamide adenine dinucleotide -> 3 H + L Histidine + 2 Nicotinamide adenine dinucleotide reduced in the cytosol. histidinol dehydrogenase (EC 1.1.1.23), encoded by hisD.
- L Histidine -> Ammonium + Urocanate in the cytosol. histidase (EC 4.3.1.3), encoded by hutH.
- ATP + L Histidine + tRNA His HOX -> AMP + L Histidyl tRNA His + Diphosphate in the cytosol. Histidyl tRNA synthetase (EC 6.1.1.21), encoded by hisS.

Genes: hisG, hutH, hisD, hisB, hisS, hisC, hisH, hisF, hisI, hisA, prsA